Mitochondrial TCA cycle

Organism: Plasmodium falciparum 3D7
Source: Malaria Parasite Metabolic Pathways (MPMP)

Roles in the map and the genes that fill them:
- Acetyl-CoA transporter: PF3D7_1036800 (acetyl-CoA transporter, putative, ACT)
- Aconitate hydratase: PF3D7_1342100 (aconitate hydratase)
- Amino acid transporter: PF3D7_0515500 (gametogenesis essential protein 1, putative, gep1)
- Amino acid transporter: PF3D7_0629500 (amino acid transporter aat1)
- Amino acid transporter: PF3D7_1208400 (amino acid transporter, putative)
- Amino acid transporter: PF3D7_1231400 (membrane protein icm1)
- Amino acids transporter: PF3D7_0209600 (transporter, putative)
- BCKDH: PF3D7_1312600 (2-oxoisovalerate dehydrogenase subunit alpha, mitochondrial, putative)
- Citrate (si)-synthase: PF3D7_0609200 (citrate synthase-like protein, putative)
- Citrate (si)-synthase: PF3D7_1022500 (citrate synthase, mitochondrial, putative)
- Dihydrolipoamide dehydrogenase: PF3D7_0815900 (dihydrolipoyl dehydrogenase, apicoplast)
- Dihydrolipoamide dehydrogenase: PF3D7_1232200 (dihydrolipoyl dehydrogenase, mitochondrial)
- Dihydrolipoamide S-succinyl transferase: PF3D7_1320800 (dihydrolipoyllysine-residue succinyltransferase component of 2-oxoglutarate dehydrogenase complex)
- Flavinator: PF3D7_0728400 (sdh5 domain-containing protein, putative)
- Fumarate hydratase: PF3D7_0927300 (fumarate hydratase)
- Glutamate dehydrogenase: PF3D7_1416500 (NADP-specific glutamate dehydrogenase); PF3D7_1430700 (NADP-specific glutamate dehydrogenase)
- Isocitrate dehydrogenase: PF3D7_1345700 (isocitrate dehydrogenase [NADP], mitochondrial)
- malate dehydrogenase: PF3D7_0618500
- Malate:oxoglutarate antiporter: PF3D7_0823900 (dicarboxylate/tricarboxylate carrier, DTC)
- malate:quinone oxidoreductase: PF3D7_0616800 (malate:quinone oxidoreductase, putative)
- MDH: PF3D7_0618500 (malate dehydrogenase)
- Mitochondrial carrier protein: PF3D7_1368700 (mitochondrial carrier protein, putative)
- MQO: PF3D7_0616800 (malate:quinone oxidoreductase, putative)
- Oxoglutarate dehydrogenase: PF3D7_0820700 (2-oxoglutarate dehydrogenase E1 component)
- Pyruvate carrier: PF3D7_0530200 (phosphoenolpyruvate/phosphate translocator, PPT)
- Succinate dehydrogenase: PF3D7_0611100 (succinate dehydrogenase subunit 3, putative)
- Succinate dehydrogenase: PF3D7_1212800 (succinate dehydrogenase [ubiquinone] iron-sulfur subunit, mitochondrial)
- succinate dehydrogenase: PF3D7_1309900 (succinate dehydrogenase assembly factor 2, putative)
- Succinate-CoA ligase: PF3D7_1108500 (succinate--CoA ligase [ADP-forming] subunit alpha, putative)
- succinate--CoA ligase: PF3D7_1108500 (succinate--CoA ligase [ADP-forming] subunit alpha, putative)
- Succinate-CoA ligase (ADP forming): PF3D7_1431600 (succinyl-CoA ligase [ADP-forming] subunit beta)
- Succinate-CoA ligase (ADP forming): PF3D7_1437700 (succinyl-CoA ligase, putative)

Category: Physiology > Mitochondrial functions
